Kinetic measurements of one enzymatic reaction
Homo sapiens: 15-hydroxyprostaglandin dehydrogenase (NAD+) (EC 1.1.1.141), HPGD (P15428). Source: C-Terminal region of human NAD+-dependent 15-hydroxyprostaglandin dehydrogenase is involved in the interaction with prostaglandin substrates (PMID 11422365).
  forward direction; rate law Michaelis-Menten; recombinant; 37 °C; Vmax/Km(Prostaglandin E2 methyl ester) 44.05 l g^-1 s^-1, Km(Prostaglandin E2 methyl ester) 5.1e-06 ± 4e-07 M, Vmax 0.0002247 mol s^-1 g^-1, concentration(NAD+) 0.001 M, concentration(Prostaglandin E2 methyl ester) 1e-06 to 6e-05 M
  forward direction

Reaction: NAD+ + Prostaglandin E2 methyl ester <-> NADH + H+ + 15-Keto-prostaglandin E2 methyl ester (SABIO-RK)